Regulated operon: yhaG
Organism: Bacillus subtilis 168
Source: DBTBS 4.1

Genes
Genes Synonyms Direction Genome position Function COG ID
yhaG trpP - 1073951..1074469

 

Operon evidence: Genome analysis
Reference: Sarsero JP, et al. (2000)
Comments: Binding of the mtrB product (TRAP) causes translational attenuation of yhaG.

Promoters

Binding factor Regulation Location Absolute position Binding seq.(cis-element) Experimental evidence
SigA Promoter -42:+19 1075228..1075288 AAAGTCTGGCTATGCAAACCGTCCGTTTGGTATACTGTTTGCATAACACATTCTGTAAAGC Sarsero JP, et al. (2000): PE
MtrB Negative ND 1075143..1075217 AATGATGAGCATATTATTGGAGGGCAAAAAGCTTAGCAGAGGAGAGCATAGTTATGAAAACAAAAGAGTTAGTCA Sarsero JP, et al. (2000): DB RG, RNA dot blot analysis
Yakhnin H, et al. (2004): RG DB GS FT

Terminator

Terminator sequence Absolute position Position from stop codon Free energy [kcal/mol] Downstream of
CAAAACCTCTTCCGCTTCCGGGAGAGGTTTTTTTGAACAGAG
     >>>>>>>>>    <<<<<<<<<
1074611..1074632
-681..-660
-14.6
yhaG
